Olfr1101 (MGI:MGI:3030935)
GO-CAM causal activity model. Organism: Mus musculus.

Annotated activities:
- Or5t16 acts causally upstream of or within sensory perception of smell [PMID 14611657]
- Or5t16 acts causally upstream of or within G protein-coupled receptor signaling pathway [PMID 14611657]
- Or5t16 has olfactory receptor activity [PMID 14611657]
Other statements:
- Or5t16 (located in membrane) [PMID 14611657]